Pathway figure: Molecular hydrogen inhibiting CRC growth
Paper: Molecular Hydrogen Therapy: Mechanisms, Delivery Methods, Preventive, and Therapeutic Application. Jiayi Jin, et al. MedComm (2020). 2025 May;6(5). PMC12035766, F5
Text mining of the figure suggests these Homo sapiens genes: TSC1, TSC2, RHEB

Caption: Mechanisms of molecular hydrogen inhibiting CRC growth. CD8+ T cells assist the host in resisting viral infections and tumor cell invasion. However, prolonged exposure to persistent antigens or chronic inflammation leads to a loss of function in cytotoxic T lymphocytes (CTL) and an identity crisis in memory T cells (TM), resulting in terminal exhausted T state. Hydrogen directly counteracts mitochondrial dysfunction caused by PGC‐1α inactivation, which provides ATP to terminal exhausted T after mitochondrial function is restored, and increases the amount of terminal exhausted T to improve the prognosis of colorectal cancer patients. The PI3K/AKT/mTOR signaling pathway plays a crucial role in tumourigenesis and development, with overactivation of PI3K promoting rapid growth and reproduction of cancer cells. mTORC1 regulates the balance between cellular anabolic and catabolic metabolism, which is associated with cell growth. Hydrogen can directly inhibit the expression of PI3K and PAKT, thereby suppressing downstream signaling molecule mTORC1 expression to inhibit colorectal cancer cell growth. Meanwhile, hydrogen reduces cancer stem cell (CSCs) activity in CRC by targeting inhibition of the p‐AKT/SCD1 pathway
